Reactions and enzymes of one metabolic pathway
- 8-amino-7-oxononanoate synthase (EC 2.3.1.47) [Escherichia coli K-12 bioF; Arabidopsis thaliana BIOF; Bacillus subtilis subsp. subtilis str. 168 kbl, bioF]; adenosylmethionine-8-amino-7-oxononanoate transaminase (EC 2.6.1.62) [Saccharomyces cerevisiae S288C BIO3; Escherichia coli K-12 bioA; Arabidopsis thaliana BIO3-BIO1]: S-adenosyl-L-methionine + 8-amino-7-oxononanoate = S-adenosyl-4-(methylsulfanyl)-2-oxobutanoate + 7,8-diaminononanoate
   note: natural substrates
   ids: KEGG R03231; MetaCyc DAPASYN-RXN; SABIO-RK 3057; BRENDA BR47441,BS406980
- no enzyme assigned: S-adenosyl-L-methionine + sulfurated [sulfur carrier] + dethiobiotin + reduced [2Fe-2S] ferredoxin + H+ = unsulfurated [sulfur carrier] + 4,5-secobiotin + 5'-deoxyadenosine + L-methionine + oxidized [2Fe-2S] ferredoxin
   note: natural substrates, generic, protein
   ids: MetaCyc RXN-17472
- no enzyme assigned: S-adenosyl-L-methionine + 4,5-secobiotin = biotin + 5'-deoxyadenosine + L-methionine + H+
   note: natural substrates
   ids: MetaCyc RXN-17473
- dethiobiotin synthase (EC 6.3.3.3) [Saccharomyces cerevisiae S288C BIO4; Escherichia coli K-12 bioD1, bioD2; Arabidopsis thaliana BIO3-BIO1; Bacillus subtilis subsp. subtilis str. 168 bioD]: ATP + 7,8-diaminononanoate + CO2 = ADP + phosphate + dethiobiotin
   note: two-step reaction (see R12933+R12934); natural substrates
   ids: KEGG R03182; MetaCyc DETHIOBIOTIN-SYN-RXN; SABIO-RK 3011; BRENDA BR128
Gene names in square brackets are Swiss-Prot proteins with that EC number.

Pathway: biotin biosynthesis from 8-amino-7-oxononanoate I (MetaCyc pathway; reactions matched in BKMS-react)